MNXR169439: reaction in the MetaNetX namespace

Reaction: eicosanoyl-CoA (MNXM1103962) + taurine (MNXM282) = N-eicosanoyl-taurine (MNXM163474) + H(+) (MNXM1) + CoA (MNXM727276)
Mass and charge balanced.
Compounds:
- eicosanoyl-CoA (MNXM1103962; chebi:57380), C41H70N7O17P3S, charge -4, SMILES CCCCCCCCCCCCCCCCCCCC(=O)SCCNC(=O)CCNC(=O)[C@H](O)C(C)(C)COP(=O)([O-])OP(=O)([O-])OC[C@H]1O[C@@H](N2C=NC3=C2N=CN=C3N)[C@H](O)[C@@H]1OP(=O)([O-])[O-]
- taurine (MNXM282; chebi:507393), C2H7NO3S, charge 0, SMILES [NH3+]CCS(=O)(=O)[O-]
- N-eicosanoyl-taurine (MNXM163474; chebi:132048), C22H44NO4S, charge -1, SMILES CCCCCCCCCCCCCCCCCCCC(=O)NCCS(=O)(=O)[O-]
- H(+) (MNXM1; mnx:PROTON), H, charge 1, SMILES [H+]
- CoA (MNXM727276; chebi:57287), C21H32N7O16P3S, charge -4, SMILES CC(C)(COP(=O)([O-])OP(=O)([O-])OC[C@H]1O[C@@H](N2C=NC3=C2N=CN=C3N)[C@H](O)[C@@H]1OP(=O)([O-])[O-])[C@@H](O)C(=O)NCCC(=O)NCCS

The same reaction in each source database:
- Rhea 50116: eicosanoyl-CoA + taurine = N-eicosanoyl-taurine + CoA + H(+)
